Relations of Homo sapiens PTGES3P3 in Comparative Toxicogenomics Database, through Pathway Commons

PTGES3P3 is affected by 2,3,7,8-tetrachlorodibenzodioxine [PMID 29704546]; CH-223191 [PMID 29704546]; aristolochic acid A [PMID 33212167]; tunicamycin [PMID 29453283].